LRRC8C: pathway-derived functional interactions
Reactome functional interaction network. Organism: Homo sapiens.

- LRRC8C is functionally linked, without direction, to [same complex] LRRC8A.